BCR signalling and associated pathways network, genetic resistance mechanisms and pathway adaptive resistance mechanisms to targeted therapies in CLL
Insights into genetic aberrations and signalling pathway interactions in chronic lymphocytic leukemia: from pathogenesis to treatment strategies. Anna Sobczyńska-Konefał, et al. Biomark Res. 2024;12(NA). PMC11682641, F2

BCR signalling and associated pathways network, genetic resistance mechanisms and pathway adaptive resistance mechanisms to targeted therapies in CLL. BCR signalling activation is initiated when an antigen binds to the receptor, leading to CD79 phosphorylation through LYN and SYK tyrosine kinases. This event forms a signalosome that includes B-cell linker protein (BLNK), Bruton's tyrosine kinase (BTK), and phosphoinositide 3-kinase delta (PI3Kδ). These proteins transduce signals to the calcium-signalling modulator phospholipase Cγ2 (PLCγ2). PLCγ2 catalyses the degradation of phosphatidylinositol-4,5-bisphosphate (PIP2) into inositol 1,4,5-trisphosphate (IP3) and diacylglycerol (DAG), which facilitates the release of calcium from the endoplasmic reticulum (ER). This increase in intracellular calcium promotes the activation of protein kinase C beta (PKCβ), which in turn activates the nuclear factor kappa-light-chain-enhancer of activated B cell (NF-κB) pathway and extracellular signal-regulated kinase (ERK) signalling. The ROR1 pathway, activated by Wnt5a binding, is associated with the BCR pathway and contributes to CLL cell survival and proliferation. The diagram shows the phosphorylation of ROR1 by kinases, such as SRC and MET, leading to downstream activation of PI3K and AKT, which are involved in cell survival and resistance to apoptosis. The TLR signalling pathway involves TLRs recognising PAMPs, leading to recruitment of MyD88 or TRIF adaptor proteins. MyD88 recruits IRAK1/4, forming the Myddosome complex, whereas TRIF interacts with TRAF3 to promote type I interferon production. Both pathways converge on NF-κB activation, which enhances cell survival and inflammatory responses. The figure also indicates the genetic mechanisms of resistance, such as mutations in BTK and PLCγ2, which confer resistance to BCR signalling inhibitors. Adaptation mechanisms have been shown, including alterations in the PI3K pathway and ROR1, which lead to resistance to BCR inhibitors. These mechanisms underscore the dynamic nature of CLL cells in adapting to therapeutic pressure. This visual summary underscores the complexity of signalling pathways in CLL, molecular targets for therapy, and challenges posed by resistance mechanisms. Figure created in BioRender inspiration from [13, 60]

Automatic matches of the figure's words to Homo sapiens gene names (unchecked): ROR1, WNT5A, CD19, BTK, BLNK, CD79A, MYD88, LYN, IRAK1, IRAK4, SYK, BCL10, MALT1, MYC
